Carotenoid biosynthetic pathway in plants
Medically important carotenoids from Momordica charantia and their gene expressions in different organs. Do Manh Cuong, et al. Saudi J Biol Sci. 2017 Dec;24(8):1913-1919. PMC5851905, F1

Carotenoid biosynthetic pathway in plants. Red color denotes the carotenoids measured in this study by HPLC analysis and blue color indicates enzymatic activities for which gene expression was monitored via real time-PCR. (For interpretation of the references to color in this figure legend, the reader is referred to the web version of this article.)
